Fluoxetine
Thalassoma bifasciatum, Comparative Toxicogenomics Database, MeSH D005473

Fluoxetine results in decreased expression of mRNA:
- AVP (PMID 15542067)
